EC 4.1.1.94: ethylmalonyl-CoA decarboxylase (BRENDA)
Reaction: (S)-ethylmalonyl-CoA = Butanoyl-CoA + CO2
Class: Lyases > Carbon-carbon lyases > Carboxy-lyases
Synonyms: ECHDC1, ethylmalonyl-CoA decarboxylase
BRENDA pathways: propionate fermentation
KEGG pathways: Propanoate metabolism
MetaCyc pathways: conversion of succinate to propanoate

Protein in Mus musculus: studied in [Linster 2011]
Substrates and products in Mus musculus: (S)-ethylmalonyl-CoA -> butanoyl-CoA + CO2 (best substrate, it is likely that the enzyme catalyzes preferentially the decarboxylation of one of the two isomers. Recombinant ethylmalonyl-CoA decarboxylase acts preferentially on (S)-ethylmalonyl-CoA) [Linster 2011]; methylmalonyl-CoA -> propanoyl-CoA + CO2 (lower activity) [Linster 2011]; the enzyme shows no malonyl-CoA decarboxylase or enoyl-CoA hydratase activity [Linster 2011]
Inhibitors (-) in Mus musculus: MgATP2- (inhibits the enzyme slightly) [Linster 2011]
KM in Mus musculus: 0.00096 mM for (S)-ethylmalonyl-CoA (pH 7.1, 30°C, recombinant enzyme in absence of ATP-Mg2-) [Linster 2011]; 0.0031 mM for methylmalonyl-CoA (pH 7.1, 30°C, recombinant enzyme in absence of ATP-Mg2-) [Linster 2011]; 0.0065 mM for (S)-ethylmalonyl-CoA (pH 7.1, 30°C, recombinant enzyme in presence of 5 mM ATP-Mg2-) [Linster 2011]; 0.0151 mM for methylmalonyl-CoA (pH 7.1, 30°C, recombinant enzyme in presence of 5 mM ATP-Mg2-) [Linster 2011]
kcat in Mus musculus: 1.61 s-1 for methylmalonyl-CoA (pH 7.1, 30°C, recombinant enzyme in absence of ATP-Mg2-) [Linster 2011]; 1.81 s-1 for methylmalonyl-CoA (pH 7.1, 30°C, recombinant enzyme in presence of 5 mM ATP-Mg2-) [Linster 2011]; 9.5 s-1 for (S)-ethylmalonyl-CoA (pH 7.1, 30°C, recombinant enzyme in absence of ATP-Mg2-) [Linster 2011]; 10 s-1 for (S)-ethylmalonyl-CoA (pH 7.1, 30°C, recombinant enzyme in presence of 5 mM ATP-Mg2-) [Linster 2011]
kcat/KM in Mus musculus: 110 mM-1 s-1 for methylmalonyl-CoA (pH 7.1, 30°C, recombinant enzyme in presence of 5 mM ATP-Mg2-) [Linster 2011]; 510 mM-1 s-1 for methylmalonyl-CoA (pH 7.1, 30°C, recombinant enzyme in absence of ATP-Mg2-) [Linster 2011]; 1500 mM-1 s-1 for (S)-ethylmalonyl-CoA (pH 7.1, 30°C, recombinant enzyme in presence of 5 mM ATP-Mg2-) [Linster 2011]; 9900 mM-1 s-1 for (S)-ethylmalonyl-CoA (pH 7.1, 30°C, recombinant enzyme in absence of ATP-Mg2-) [Linster 2011]
Specific activity in Mus musculus: 8800 µmol/min/mg (purified recombinant ECHDC1, pH 7.1, 30°C) [Linster 2011]
Localisation in Mus musculus: cytosol [Linster 2011]
Source tissue in Mus musculus: brown adipose tissue [Linster 2011]; kidney [Linster 2011]; liver [Linster 2011]
Subunits in Mus musculus: x * 34000, recombinant ECHDC1, SDS-PAGE [Linster 2011]
Molecular weight in Mus musculus: 34000 Da (x * 34000, recombinant ECHDC1, SDS-PAGE) [Linster 2011]
pH optimum in Mus musculus: 7.1 (assay at) [Linster 2011]
Temperature optimum in Mus musculus: 30 °C (assay at) [Linster 2011]
Cloning in Mus musculus: ECHDC1 from mouse brain cDNA, expression as N-terminally His-tagged enzyme [Linster 2011]
Purification in Mus musculus: recombinant enzyme by metal affinity chromatography [Linster 2011]
Names used in Mus musculus: ECHDC1 [Linster 2011]; ethylmalonyl-CoA decarboxylase [Linster 2011]

Protein in Homo sapiens: studied in [Linster 2011]; ECHDC1 (Q9NTX5) [Asai 2018]
Substrates and products in Homo sapiens: (S)-ethylmalonyl-CoA -> butanoyl-CoA + CO2 (best substrate, it is likely that the enzyme catalyzes preferentially the decarboxylation of one of the two isomers) [Linster 2011]; methylmalonyl-CoA -> propanoyl-CoA + CO2 (lower activity) [Linster 2011]; the enzyme shows no malonyl-CoA decarboxylase or enoyl-CoA hydratase activity [Linster 2011]
Inhibitors (-) in Homo sapiens: ECHDC1-specific siRNAs decrease the ethylmalonyl-CoA decarboxylase activity in human cells and increase the formation of ethylmalonate, most particularly in cells incubated with butyrate [Linster 2011]
Function in Homo sapiens: malfunction (enzyme mutation may be involved in the development of certain forms of ethylmalonic aciduria) [Linster 2011]; metabolism (ethylmalonyl-CoA decarboxylase may correct a side activity of acetyl-CoA carboxylase) [Linster 2011]; ECHDC1-specific siRNAs decrease the ethylmalonyl-CoA decarboxylase activity in human cells and increase the formation of ethylmalonate, most particularly in cells incubated with butyrate [Linster 2011]; physiological function (ethylmalonyl-CoA decarboxylase may correct a side activity of acetyl-CoA carboxylase) [Linster 2011]; physiological function (ECHDC1 expression is increased in gemcitabine-resistant bladder cancer cells, and is involved in their cell growth. Silencing of ECHDC1 significantly inhibits the proliferation of a gemcitabine-resistant UMUC-3-derived cell line. Silencing of ECHDC1 induces upregulation of p27, which is critical for cell cycle arrest in the G1 phase, and induces G1 arrest) [Asai 2018]
Localisation in Homo sapiens: cytosol [Linster 2011]
Source tissue in Homo sapiens: HEK-293T cell [Linster 2011]; liver [Linster 2011]; HT-1376 cell [Asai 2018]; UM-UC-3 cell [Asai 2018]
Variants in Homo sapiens: expression of siRNA in HEK-293T cells suppresses the enzyme with an about 3fold decrease in ECHDC1 mRNA levels [Linster 2011]
pH optimum in Homo sapiens: 7.1 (assay at) [Linster 2011]
Temperature optimum in Homo sapiens: 30 °C (assay at) [Linster 2011]
Application in Homo sapiens: medicine (ECHDC1 expression is increased in gemcitabine-resistant bladder cancer cells, and is involved in their cell growth. Silencing of ECHDC1 significantly inhibits the proliferation of a gemcitabine-resistant UMUC-3-derived cell line. Silencing of ECHDC1 induces upregulation of p27, which is critical for cell cycle arrest in the G1 phase, and induces G1 arrest) [Asai 2018]
Names used in Homo sapiens: ECHDC1 [Linster 2011]; ethylmalonyl-CoA decarboxylase [Linster 2011]

Protein in Rattus norvegicus: studied in [Linster 2011]
Substrates and products in Rattus norvegicus: (S)-ethylmalonyl-CoA -> butanoyl-CoA + CO2 (best substrate, it is likely that the enzyme catalyzes preferentially the decarboxylation of one of the two isomers) [Linster 2011]; methylmalonyl-CoA -> propanoyl-CoA + CO2 (lower activity) [Linster 2011]; the enzyme shows no malonyl-CoA decarboxylase or enoyl-CoA hydratase activity [Linster 2011]
Localisation in Rattus norvegicus: cytosol [Linster 2011]; subcellular localization analysis, overview [Linster 2011]
Source tissue in Rattus norvegicus: liver [Linster 2011]
pH optimum in Rattus norvegicus: 7.1 (assay at) [Linster 2011]
Temperature optimum in Rattus norvegicus: 30 °C (assay at) [Linster 2011]
Purification in Rattus norvegicus: native enzyme from liver by anion exchange chromatography [Linster 2011]
Names used in Rattus norvegicus: ECHDC1 [Linster 2011]; ethylmalonyl-CoA decarboxylase [Linster 2011]

References:
[Linster 2011] Linster, C.L.; Noel, G.; Stroobant, V.; Vertommen, D.; Vincent, M.F.; Bommer, G.T.; Veiga-da-Cunha, M.; Van Schaftingen, E. Ethylmalonyl-CoA decarboxylase, a new enzyme involved in metabolite proofreading (2011), J. Biol. Chem., 286, 42992-43003.
[Asai 2018] Asai, S.; Miura, N.; Sawada, Y.; Noda, T.; Kikugawa, T.; Tanji, N.; Saika, T. Silencing of ECHDC1 inhibits growth of gemcitabine-resistant bladder cancer cells (2018), Oncol. Lett., 15, 522-527 .